EC 3.2.1.178: beta-porphyranase

Reaction catalysed:
- Hydrolysis of beta-D-galactopyranose-(1->4)-alpha-L-galactopyranose-6-sulfate linkages in porphyran
Other names: endo-beta-porphyranase; porphyranase
Comments:
- The backbone of porphyran consists largely (approximately 70%) of (1->3)-linked beta-D-galactopyranose followed by (1->4)-linked alpha-L-galactopyranose-6-sulfate [the other 30% are mostly agarobiose repeating units of (1->3)-linked beta-D-galactopyranose followed by (1->4)-linked 3,6-anhydro-alpha-L-galactopyranose].
- This enzyme cleaves the (1->4) linkages between beta-D-galactopyranose and alpha-L-galactopyranose-6-sulfate, forming mostly the disaccharide alpha-L-galactopyranose-6-sulfate-(1->3)-beta-D-galactose, although some longer oligosaccharides of even number of residues are also observed.
- Since the enzyme is inactive on the non-sulfated agarose portion of the porphyran backbone, some agarose fragments are also included in the products.
- Methylation of the D-galactose prevents the enzyme from Zobellia galactanivorans, but not that from Wenyingzhuangia fucanilytica, from binding at position -1.
Class: Hydrolases (EC 3.-.-.-) > Glycosylases (EC 3.2.-.-) > Glycosidases, i.e. enzymes hydrolyzing O- and S-glycosyl compounds (EC 3.2.1.-)

Swiss-Prot proteins (7 in 2 organisms):
- Phocaeicola plebeius (strain DSM 17135 / JCM 12973 / CCUG 54634 / M2) (Bacteroides plebeius): BACPLE_01693 (B5CY96), BACPLE_01689 (B5CY92)
- Zobellia galactanivorans (strain DSM 12802 / CCUG 47099 / CIP 106680 / NCIMB 13871 / Dsij): porA (D7GXG0), porB (D7GXF9), porC (D7GXG1), porD (D7GXG2), porE (D7GXG3)
